Parp4 (MGI:MGI:2685589)
Organism: Mus musculus
Type: Gene Ontology causal activity model

Annotated activities:
- Parp4 has enzyme binding [sequence orthology: PMID 15169895]
- Parp4 acts causally upstream of or within not telomere maintenance via telomerase [genetic interaction: PMID 15169895]
Other statements:
- Parp4 (located in nucleus) [author statement supported by traceable reference: PMID 15169895]
- Parp4 (located in spindle) [author statement supported by traceable reference: PMID 15169895]